Curated chemical-gene interactions, Comparative Toxicogenomics Database
Organism: Homo sapiens

The compound metabolite results in increased cleavage of protein:
- CASP3, CASP9, PARP1 (PMID 22796323)

The compound analog results in decreased phosphorylation of protein:
- AKT1, GSK3B (PMID 23178381)

The compound analog results in increased cleavage of protein:
- CASP3, PARP1 (PMID 23178381)

The compound metabolite results in increased expression of protein:
- BAX (PMID 22796323)

The compound metabolite results in decreased expression of protein:
- BCL2 (PMID 22796323)

The compound analog results in increased expression of protein:
- GDF15 (PMID 23178381)

Interactions in context:
- the compound analog inhibits the reaction [TGFB1 protein results in increased expression of CCN2 protein] (PMID 26054450)
- the compound analog inhibits the reaction [TGFB1 protein results in increased phosphorylation of SMAD2 protein] (PMID 26054450)
- the compound analog inhibits the reaction [TGFB1 protein results in increased phosphorylation of SMAD3 protein] (PMID 26054450)

Effects on cell and tissue processes:
- the compound analog results in increased positive regulation of apoptotic process, in Keloid, Fibroblasts, Cells, Cultured (PMID 26054450)
- the compound analog inhibits the reaction [TGFB1 protein results in increased positive regulation of collagen biosynthetic process], in Keloid, Fibroblasts, Cells, Cultured (PMID 26054450)
- the compound analog inhibits the reaction [TGFB1 protein results in increased positive regulation of protein kinase B signaling], in Keloid, Fibroblasts, Cells, Cultured (PMID 26054450)

Compound: Phloroglucinol (MeSH D010696)
